Automatic matches of the figure's words to Homo sapiens gene names (unchecked): COTL1, FSCN1, LSP1, FHL3, ZYX, PGF, VIM, C1R, BMP1, PLOD1, COL18A1, NOTCH1, HAPLN3, SPON2, HHIPL1, FAM171A1, MFGE8, SERPINH1, TOR4A, PDLIM2, COL6A2, ADAMTS7, PDLIM7, EMILIN1
Automatic matches of the figure's words to Mus musculus gene names (unchecked): Cotl1, Fscn1, Lsp1, Fhl3, Zyx, Pgf, Vim, Bmp1, Plod1, Col18a1, Notch1, Hapln3, Spon2, Hhipl1, Fam171a1, Mfge8, Serpinh1, Tor4a, Pdlim2, Col6a2, Adamts7, Pdlim7, Emilin1

Caption: Protein-protein interaction network in FSCN1high compared to FSCN1low BRCA. Constructed protein-protein interaction network of 60 enriched genes in FSCN1high (n = 534) vs. FSCN1low (n = 545) breast cancer patients from TCGA dataset. Nodes represent proteins and different line intensities denote the type of evidence for the interaction. Statistical analysis results for the network: number of nodes: 59, number of edges: 28; average node degree: 0.94; average local clustering coefficient: 0.26; expected number of edges: 7; PPI enrichment p-value = 5.7–10.
Paper: Comprehensive Transcriptome and Pathway Analyses Revealed Central Role for Fascin in Promoting Triple-Negative Breast Cancer Progression. Rayanah Barnawi, et al. Pharmaceuticals (Basel). 2021 Dec;14(12):1228. PMC8708558, F2
Pathway figure: Comprehensive Transcriptome and Pathway Analyses Revealed Central Role for Fascin in Promoting Triple-Negative Breast Cancer Progression
